Glycerophospholipid Metabolism in Escherichia coli O26:H11 str. 11368 (part 1 of 2)
Subsystem of iECO26_1355, a genome-scale metabolic model of Escherichia coli O26:H11 str. 11368. It holds 246 reactions and 24 genes.

reaction | equation | compartment | EC | gene rule | PMID
Acyl-(acyl carrier protein):phosphate acyltransferase (C12:0) | Dodecanoyl-ACP (n-C12:0ACP) + H+ + Phosphate => Acyl carrier protein + Dodecanoly-phosphate (n-C12:0) | cytosol | - | acpP and plsX | -
Acyl-phosphate:glycerol-3-phosphate acyltransferase (C12:0) | Dodecanoly-phosphate (n-C12:0) + Glycerol 3-phosphate => 1-dodecanoyl-sn-glycerol 3-phosphate + H+ + Phosphate | cytosol | - | ygiH | -
1-tetradecanoyl-sn-glycerol 3-phosphate O-acyltransferase (n-C12:0) | 1-dodecanoyl-sn-glycerol 3-phosphate + Dodecanoyl-ACP (n-C12:0ACP) => Acyl carrier protein + 1,2-didodecanoyl-sn-glycerol 3-phosphate | cytosol | 2.3.1.51 | plsC | -
CDP-diacylglycerol synthetase (n-C12:0) | CTP + H+ + 1,2-didodecanoyl-sn-glycerol 3-phosphate => CDP-1,2-didodecanoylglycerol + Diphosphate | cytosol | 2.7.7.41 | cdsA | -
CDP-Diacylglycerol pyrophostatase (n-C12:0) | CDP-1,2-didodecanoylglycerol + H2O => CMP + 2 H+ + 1,2-didodecanoyl-sn-glycerol 3-phosphate | cytosol | 3.6.1.26 | cdh | -
Phosphatidate phosphatase (n-C12:0) | H2O + 1,2-didodecanoyl-sn-glycerol 3-phosphate => 1,2-Diacyl-sn-glycerol (didodecanoyl, n-C12:0) + Phosphate | cytosol | - | pgpB | -
Diacylglycerol kinase (n-C12:0) | 1,2-Diacyl-sn-glycerol (didodecanoyl, n-C12:0) + ATP => ADP + H+ + 1,2-didodecanoyl-sn-glycerol 3-phosphate | cytosol | - | dgkA | -
Phosphatidylglycerol synthase (n-C12:0) | CDP-1,2-didodecanoylglycerol + Glycerol 3-phosphate => CMP + H+ + Phosphatidylglycerophosphate (didodecanoyl, n-C12:0) | cytosol | 2.7.8.5 | pgsA | -
Phosphatidylglycerol phosphate phosphatase (n-C14:0) | H2O + Phosphatidylglycerophosphate (didodecanoyl, n-C12:0) => Phosphatidylglycerol (didodecanoyl, n-C12:0) + Phosphate | cytosol | 3.1.3.27 | pgpB or pgpA | -
Lysophospholipase L2 (acyltransferase, 2-acyl-glycerophosphoethanolamine, n-C12:0) | 2-Acyl-sn-glycero-3-phosphoethanolamine (n-C12:0) + Phosphatidylglycerol (didodecanoyl, n-C12:0) => Acyl phosphatidylglycerol (n-C12:0) + Sn-Glycero-3-phosphoethanolamine | cytosol | - | pldB | -
Glycerophosphodiester phosphodiesterase (Glycerophosphoethanolamine) | Sn-Glycero-3-phosphoethanolamine + H2O => Ethanolamine + Glycerol 3-phosphate + H+ | cytosol | 3.1.4.46, 3.1.4.2 | ugpQ | -
Acyl-phosphate:glycerol-3-phosphate acyltransferase (C14:0) | Glycerol 3-phosphate + Tetradecanoyl-phosphate (n-C14:0) => 1-tetradecanoyl-sn-glycerol 3-phosphate + H+ + Phosphate | cytosol | - | ygiH | -
1-tetradecanoyl-sn-glycerol 3-phosphate O-acyltransferase (n-C14:0) | 1-tetradecanoyl-sn-glycerol 3-phosphate + Myristoyl-ACP (n-C14:0ACP) => Acyl carrier protein + 1,2-ditetradecanoyl-sn-glycerol 3-phosphate | cytosol | 2.3.1.51 | plsC | -
CDP-diacylglycerol synthetase (n-C14:0) | CTP + H+ + 1,2-ditetradecanoyl-sn-glycerol 3-phosphate => CDP-1,2-ditetradecanoylglycerol + Diphosphate | cytosol | 2.7.7.41 | cdsA | -
CDP-Diacylglycerol pyrophostatase (n-C14:0) | CDP-1,2-ditetradecanoylglycerol + H2O => CMP + 2 H+ + 1,2-ditetradecanoyl-sn-glycerol 3-phosphate | cytosol | 3.6.1.26 | cdh | -
Phosphatidate phosphatase (n-C14:0) | H2O + 1,2-ditetradecanoyl-sn-glycerol 3-phosphate => 1,2-Diacyl-sn-glycerol (ditetradecanoyl, n-C14:0) + Phosphate | cytosol | - | pgpB | -
Diacylglycerol kinase (n-C14:0) | 1,2-Diacyl-sn-glycerol (ditetradecanoyl, n-C14:0) + ATP => ADP + H+ + 1,2-ditetradecanoyl-sn-glycerol 3-phosphate | cytosol | - | dgkA | -
Phosphatidylglycerol synthase (n-C14:0) | CDP-1,2-ditetradecanoylglycerol + Glycerol 3-phosphate => CMP + H+ + Phosphatidylglycerophosphate (ditetradecanoyl, n-C14:0) | cytosol | - | pgsA | -
Phosphatidylglycerol phosphate phosphatase (n-C14:0) | H2O + Phosphatidylglycerophosphate (ditetradecanoyl, n-C14:0) => Phosphatidylglycerol (ditetradecanoyl, n-C14:0) + Phosphate | cytosol | - | pgpB or pgpA | -
Lysophospholipase L2 (acyltransferase, 2-acyl-glycerophosphoethanolamine, n-C14:0) | 2-Acyl-sn-glycero-3-phosphoethanolamine (n-C14:0) + Phosphatidylglycerol (ditetradecanoyl, n-C14:0) => Acyl phosphatidylglycerol (n-C14:0) + Sn-Glycero-3-phosphoethanolamine | cytosol | - | pldB | -
Lysophospholipase L2 (acyltransferase, 2-acyl-glycerophosphoglycerol, n-C14:0) | 2-Acyl-sn-glycero-3-phosphoglycerol (n-C14:0) + Phosphatidylglycerol (ditetradecanoyl, n-C14:0) => Acyl phosphatidylglycerol (n-C14:0) + Glycerophosphoglycerol | cytosol | - | pldB | -
Glycerophosphodiester phosphodiesterase (Glycerophosphoglycerol) | Glycerophosphoglycerol + H2O => Glycerol 3-phosphate + Glycerol + H+ | cytosol | 3.1.4.46 | ugpQ | -
Acyl-phosphate:glycerol-3-phosphate acyltransferase (C14:1) | Glycerol 3-phosphate + Tetradecanoyl-phosphate (n-C14:1) => 1-tetradec-7-enoyl-sn-glycerol 3-phosphate + H+ + Phosphate | cytosol | - | ygiH | -
1-tetradec-7-enoyl-sn-glycerol 3-phosphate O-acyltransferase (n-C14:1) | 1-tetradec-7-enoyl-sn-glycerol 3-phosphate + Cis-tetradec-7-enoyl-[acyl-carrier protein] (n-C14:1) => Acyl carrier protein + 1,2-ditetradec-7-enoyl-sn-glycerol 3-phosphate | cytosol | 2.3.1.51 | plsC | -
CDP-diacylglycerol synthetase (n-C14:1) | CTP + H+ + 1,2-ditetradec-7-enoyl-sn-glycerol 3-phosphate => CDP-1,2-ditetradec-7-enoylglycerol + Diphosphate | cytosol | 2.7.7.41 | cdsA | -
CDP-Diacylglycerol pyrophostatase (n-C14:1) | CDP-1,2-ditetradec-7-enoylglycerol + H2O => CMP + 2 H+ + 1,2-ditetradec-7-enoyl-sn-glycerol 3-phosphate | cytosol | 3.6.1.26 | cdh | -
Phosphatidate phosphatase (n-C14:1) | H2O + 1,2-ditetradec-7-enoyl-sn-glycerol 3-phosphate => 1,2-Diacyl-sn-glycerol (ditetradec-7-enoyl, n-C14:1) + Phosphate | cytosol | - | pgpB | -
Diacylglycerol kinase (n-C14:1) | 1,2-Diacyl-sn-glycerol (ditetradec-7-enoyl, n-C14:1) + ATP => ADP + H+ + 1,2-ditetradec-7-enoyl-sn-glycerol 3-phosphate | cytosol | - | dgkA | -
Phosphatidylglycerol synthase (n-C14:1) | CDP-1,2-ditetradec-7-enoylglycerol + Glycerol 3-phosphate => CMP + H+ + Phosphatidylglycerophosphate (ditetradec-7-enoyl, n-C14:1) | cytosol | - | pgsA | -
Phosphatidylglycerol phosphate phosphatase (n-C14:1) | H2O + Phosphatidylglycerophosphate (ditetradec-7-enoyl, n-C14:1) => Phosphatidylglycerol (ditetradec-7-enoyl, n-C14:1) + Phosphate | cytosol | - | pgpB or pgpA | -
Lysophospholipase L2 (acyltransferase, 2-acyl-glycerophosphoethanolamine, n-C14:1) | 2-Acyl-sn-glycero-3-phosphoethanolamine (n-C14:1) + Phosphatidylglycerol (ditetradec-7-enoyl, n-C14:1) => Acyl phosphatidylglycerol (n-C14:1) + Sn-Glycero-3-phosphoethanolamine | cytosol | - | pldB | -
Lysophospholipase L2 (acyltransferase, 2-acyl-glycerophosphoglycerol, n-C14:1) | 2-Acyl-sn-glycero-3-phosphoglycerol (n-C14:1) + Phosphatidylglycerol (ditetradec-7-enoyl, n-C14:1) => Acyl phosphatidylglycerol (n-C14:1) + Glycerophosphoglycerol | cytosol | - | pldB | -
Phosphatidylserine syntase (n-C14:1) | CDP-1,2-ditetradec-7-enoylglycerol + L-Serine => CMP + H+ + Phosphatidylserine (ditetradec-7-enoyl, n-C14:1) | cytosol | - | pssA | -
Phosphatidylserine decarboxylase (n-C14:1) | H+ + Phosphatidylserine (ditetradec-7-enoyl, n-C14:1) => CO2 + Phosphatidylethanolamine (ditetradec-7-enoyl, n-C14:1) | cytosol | - | psd | -
Acyl-phosphate:glycerol-3-phosphate acyltransferase (C16:0) | Glycerol 3-phosphate + Hexadecanoyl-phosphate (n-C16:0) => 1-hexadecanoyl-sn-glycerol 3-phosphate + H+ + Phosphate | cytosol | - | ygiH | -
1-hexadecanoyl-sn-glycerol 3-phosphate O-acyltransferase (n-C16:0) | 1-hexadecanoyl-sn-glycerol 3-phosphate + Palmitoyl-ACP (n-C16:0ACP) => Acyl carrier protein + 1,2-dihexadecanoyl-sn-glycerol 3-phosphate | cytosol | 2.3.1.51 | plsC | -
CDP-diacylglycerol synthetase (n-C16:0) | CTP + H+ + 1,2-dihexadecanoyl-sn-glycerol 3-phosphate => CDP-1,2-dihexadecanoylglycerol + Diphosphate | cytosol | 2.7.7.41 | cdsA | -
CDP-Diacylglycerol pyrophostatase (n-C16:0) | CDP-1,2-dihexadecanoylglycerol + H2O => CMP + 2 H+ + 1,2-dihexadecanoyl-sn-glycerol 3-phosphate | cytosol | 3.6.1.26 | cdh | -
Phosphatidate phosphatase (n-C16:0) | H2O + 1,2-dihexadecanoyl-sn-glycerol 3-phosphate => 1,2-Diacyl-sn-glycerol (dihexadecanoyl, n-C16:0) + Phosphate | cytosol | 3.1.3.4 | pgpB | -
Diacylglycerol kinase (n-C16:0) | 1,2-Diacyl-sn-glycerol (dihexadecanoyl, n-C16:0) + ATP => ADP + H+ + 1,2-dihexadecanoyl-sn-glycerol 3-phosphate | cytosol | 2.7.1.107 | dgkA | -
Phosphatidylglycerol synthase (n-C16:0) | CDP-1,2-dihexadecanoylglycerol + Glycerol 3-phosphate => CMP + H+ + Phosphatidylglycerophosphate (dihexadecanoyl, n-C16:0) | cytosol | 2.7.8.5 | pgsA | -
Phosphatidylglycerol phosphate phosphatase (n-C16:0) | H2O + Phosphatidylglycerophosphate (dihexadecanoyl, n-C16:0) => Phosphatidylglycerol (dihexadecanoyl, n-C16:0) + Phosphate | cytosol | 3.1.3.27 | pgpA or pgpB | -
Lysophospholipase L2 (acyltransferase, 2-acyl-glycerophosphoethanolamine, n-C16:0) | 2-Acyl-sn-glycero-3-phosphoethanolamine (n-C16:0) + Phosphatidylglycerol (dihexadecanoyl, n-C16:0) => Acyl phosphatidylglycerol (n-C16:0) + Sn-Glycero-3-phosphoethanolamine | cytosol | - | pldB | -
Lysophospholipase L2 (acyltransferase, 2-acyl-glycerophosphoglycerol, n-C16:0) | 2-Acyl-sn-glycero-3-phosphoglycerol (n-C16:0) + Phosphatidylglycerol (dihexadecanoyl, n-C16:0) => Acyl phosphatidylglycerol (n-C16:0) + Glycerophosphoglycerol | cytosol | - | pldB | -
Phosphatidylserine syntase (n-C16:0) | CDP-1,2-dihexadecanoylglycerol + L-Serine => CMP + H+ + Phosphatidylserine (dihexadecanoyl, n-C16:0) | cytosol | 2.7.8.8 | pssA | -
Phosphatidylserine decarboxylase (n-C16:0) | H+ + Phosphatidylserine (dihexadecanoyl, n-C16:0) => CO2 + Phosphatidylethanolamine (dihexadecanoyl, n-C16:0) | cytosol | 4.1.1.65 | psd | -
Acyl-phosphate:glycerol-3-phosphate acyltransferase (C16:1) | Glycerol 3-phosphate + Hexadecanoyl-phosphate (n-C16:1) => 1-hexadec-9-enoyl-sn-glycerol 3-phosphate + H+ + Phosphate | cytosol | - | ygiH | -
1-hexadec-7-enoyl-sn-glycerol 3-phosphate O-acyltransferase (n-C16:1) | 1-hexadec-9-enoyl-sn-glycerol 3-phosphate + Cis-hexadec-9-enoyl-[acyl-carrier protein] (n-C16:1) => Acyl carrier protein + 1,2-dihexadec-9-enoyl-sn-glycerol 3-phosphate | cytosol | 2.3.1.51 | plsC | -
CDP-diacylglycerol synthetase (n-C16:1) | CTP + H+ + 1,2-dihexadec-9-enoyl-sn-glycerol 3-phosphate => CDP-1,2-dihexadec-9-enoylglycerol + Diphosphate | cytosol | 2.7.7.41 | cdsA | -
CDP-Diacylglycerol pyrophostatase (n-C16:1) | CDP-1,2-dihexadec-9-enoylglycerol + H2O => CMP + 2 H+ + 1,2-dihexadec-9-enoyl-sn-glycerol 3-phosphate | cytosol | 3.6.1.26 | cdh | -
Phosphatidate phosphatase (n-C16:1) | H2O + 1,2-dihexadec-9-enoyl-sn-glycerol 3-phosphate => 1,2-Diacyl-sn-glycerol (dihexadec-9-enoyl, n-C16:1) + Phosphate | cytosol | - | pgpB | -
Diacylglycerol kinase (n-C16:1) | 1,2-Diacyl-sn-glycerol (dihexadec-9-enoyl, n-C16:1) + ATP => ADP + H+ + 1,2-dihexadec-9-enoyl-sn-glycerol 3-phosphate | cytosol | - | dgkA | -
Phosphatidylglycerol synthase (n-C16:1) | CDP-1,2-dihexadec-9-enoylglycerol + Glycerol 3-phosphate => CMP + H+ + Phosphatidylglycerophosphate (dihexadec-9-enoyl, n-C16:1) | cytosol | 2.7.8.5 | pgsA | -
Phosphatidylglycerol phosphate phosphatase (n-C16:1) | H2O + Phosphatidylglycerophosphate (dihexadec-9-enoyl, n-C16:1) => Phosphatidylglycerol (dihexadec-9-enoyl, n-C16:1) + Phosphate | cytosol | 3.1.3.27 | pgpB or pgpA | -
Cyclopropane fatty acid synthase (Phosphatidylglycerol, n-C16:0) | 2 S-Adenosyl-L-methionine + Phosphatidylglycerol (dihexadec-9-enoyl, n-C16:1) => 2 S-Adenosyl-L-homocysteine + Cyclopropane phosphatidylglycerol (dihexadec-9,10-cyclo-anoyl, n-C16:0 cyclo) + 2 H+ | cytosol | 2.1.1.79 | cfa | -
Lysophospholipase L2 (acyltransferase, 2-acyl-glycerophosphoethanolamine, n-C16:1) | 2-Acyl-sn-glycero-3-phosphoethanolamine (n-C16:1) + Phosphatidylglycerol (dihexadec-9-enoyl, n-C16:1) => Acyl phosphatidylglycerol (n-C16:1) + Sn-Glycero-3-phosphoethanolamine | cytosol | - | pldB | -
Lysophospholipase L2 (acyltransferase, 2-acyl-glycerophosphoglycerol, n-C16:1) | 2-Acyl-sn-glycero-3-phosphoglycerol (n-C16:1) + Phosphatidylglycerol (dihexadec-9-enoyl, n-C16:1) => Acyl phosphatidylglycerol (n-C16:1) + Glycerophosphoglycerol | cytosol | - | pldB | -
Phosphatidylserine syntase (n-C16:1) | CDP-1,2-dihexadec-9-enoylglycerol + L-Serine => CMP + H+ + Phosphatidylserine (dihexadec-9-enoyl, n-C16:1) | cytosol | 2.7.8.8 | pssA | -
Phosphatidylserine decarboxylase (n-C16:1) | H+ + Phosphatidylserine (dihexadec-9-enoyl, n-C16:1) => CO2 + Phosphatidylethanolamine (dihexadec-9enoyl, n-C16:1) | cytosol | 4.1.1.65 | psd | -
Cyclopropane fatty acid synthase (Phosphatidylethanolamine, n-C16:0) | 2 S-Adenosyl-L-methionine + Phosphatidylethanolamine (dihexadec-9enoyl, n-C16:1) => 2 S-Adenosyl-L-homocysteine + Cyclopropane phosphatidylethanolamine (dihexadec-9,10-cyclo-anoyl, n-C16:0 cyclo) + 2 H+ | cytosol | 2.1.1.79 | cfa | -
Acyl-phosphate:glycerol-3-phosphate acyltransferase (C18:0) | Glycerol 3-phosphate + Octadecanoyl-phosphate (n-C18:0) => 1-octadecanoyl-sn-glycerol 3-phosphate + H+ + Phosphate | cytosol | - | ygiH | -
1-octadecanoyl-sn-glycerol 3-phosphate O-acyltransferase (n-C18:0) | 1-octadecanoyl-sn-glycerol 3-phosphate + Octadecanoyl-ACP (n-C18:0ACP) => Acyl carrier protein + 1,2-dioctadecanoyl-sn-glycerol 3-phosphate | cytosol | 2.3.1.51 | plsC | -
CDP-diacylglycerol synthetase (n-C18:0) | CTP + H+ + 1,2-dioctadecanoyl-sn-glycerol 3-phosphate => CDP-1,2-dioctadecanoylglycerol + Diphosphate | cytosol | 2.7.7.41 | cdsA | -
CDP-Diacylglycerol pyrophostatase (n-C18:0) | CDP-1,2-dioctadecanoylglycerol + H2O => CMP + 2 H+ + 1,2-dioctadecanoyl-sn-glycerol 3-phosphate | cytosol | 3.6.1.26 | cdh | -
Phosphatidate phosphatase (n-C18:0) | H2O + 1,2-dioctadecanoyl-sn-glycerol 3-phosphate => 1,2-Diacyl-sn-glycerol (dioctadecanoyl, n-C18:0) + Phosphate | cytosol | - | pgpB | -
Diacylglycerol kinase (n-C18:0) | 1,2-Diacyl-sn-glycerol (dioctadecanoyl, n-C18:0) + ATP => ADP + H+ + 1,2-dioctadecanoyl-sn-glycerol 3-phosphate | cytosol | - | dgkA | -
Phosphatidylglycerol synthase (n-C18:0) | CDP-1,2-dioctadecanoylglycerol + Glycerol 3-phosphate => CMP + H+ + Phosphatidylglycerophosphate (dioctadecanoyl, n-C18:0) | cytosol | 2.7.8.5 | pgsA | -
Phosphatidylglycerol phosphate phosphatase (n-C18:0) | H2O + Phosphatidylglycerophosphate (dioctadecanoyl, n-C18:0) => Phosphatidylglycerol (dioctadecanoyl, n-C18:0) + Phosphate | cytosol | 3.1.3.27 | pgpA or pgpB | -
Lysophospholipase L2 (acyltransferase, 2-acyl-glycerophosphoethanolamine, n-C18:0) | 2-Acyl-sn-glycero-3-phosphoethanolamine (n-C18:0) + Phosphatidylglycerol (dioctadecanoyl, n-C18:0) => Acyl phosphatidylglycerol (n-C18:0) + Sn-Glycero-3-phosphoethanolamine | cytosol | - | pldB | -
Lysophospholipase L2 (acyltransferase, 2-acyl-glycerophosphoglycerol, n-C18:0) | 2-Acyl-sn-glycero-3-phosphoglycerol (n-C18:0) + Phosphatidylglycerol (dioctadecanoyl, n-C18:0) => Acyl phosphatidylglycerol (n-C18:0) + Glycerophosphoglycerol | cytosol | - | pldB | -
Phosphatidylserine syntase (n-C18:0) | CDP-1,2-dioctadecanoylglycerol + L-Serine => CMP + H+ + Phosphatidylserine (dioctadecanoyl, n-C18:0) | cytosol | 2.7.8.8 | pssA | -
Phosphatidylserine decarboxylase (n-C18:0) | H+ + Phosphatidylserine (dioctadecanoyl, n-C18:0) => CO2 + Phosphatidylethanolamine (dioctadecanoyl, n-C18:0) | cytosol | 4.1.1.65 | psd | -
Acyl-phosphate:glycerol-3-phosphate acyltransferase (C18:1) | Glycerol 3-phosphate + Octadecanoyl-phosphate (n-C18:1) => 1-octadec-11-enoyl-sn-glycerol 3-phosphate + H+ + Phosphate | cytosol | - | ygiH | -
1-octadec-7-enoyl-sn-glycerol 3-phosphate O-acyltransferase (n-C18:1) | 1-octadec-11-enoyl-sn-glycerol 3-phosphate + Cis-octadec-11-enoyl-[acyl-carrier protein] (n-C18:1) => Acyl carrier protein + 1,2-dioctadec-11-enoyl-sn-glycerol 3-phosphate | cytosol | 2.3.1.51 | plsC | -
CDP-diacylglycerol synthetase (n-C18:1) | CTP + H+ + 1,2-dioctadec-11-enoyl-sn-glycerol 3-phosphate => CDP-1,2-dioctadec-11-enoylglycerol + Diphosphate | cytosol | 2.7.7.41 | cdsA | -
CDP-Diacylglycerol pyrophostatase (n-C18:1) | CDP-1,2-dioctadec-11-enoylglycerol + H2O => CMP + 2 H+ + 1,2-dioctadec-11-enoyl-sn-glycerol 3-phosphate | cytosol | 3.6.1.26 | cdh | -
Phosphatidate phosphatase (n-C18:1) | H2O + 1,2-dioctadec-11-enoyl-sn-glycerol 3-phosphate => 1,2-Diacyl-sn-glycerol (dioctadec-11-enoyl, n-C18:1) + Phosphate | cytosol | - | pgpB | -
Diacylglycerol kinase (n-C18:1) | 1,2-Diacyl-sn-glycerol (dioctadec-11-enoyl, n-C18:1) + ATP => ADP + H+ + 1,2-dioctadec-11-enoyl-sn-glycerol 3-phosphate | cytosol | - | dgkA | -
Phosphatidylglycerol synthase (n-C18:1) | CDP-1,2-dioctadec-11-enoylglycerol + Glycerol 3-phosphate => CMP + H+ + Phosphatidylglycerophosphate (dioctadec-11-enoyl, n-C18:1) | cytosol | 2.7.8.5 | pgsA | -
Phosphatidylglycerol phosphate phosphatase (n-C18:1) | H2O + Phosphatidylglycerophosphate (dioctadec-11-enoyl, n-C18:1) => Phosphatidylglycerol (dioctadec-11-enoyl, n-C18:1) + Phosphate | cytosol | 3.1.3.27 | pgpB or pgpA | -
Cyclopropane fatty acid synthase (Phosphatidylglycerol, n-C18:0) | 2 S-Adenosyl-L-methionine + Phosphatidylglycerol (dioctadec-11-enoyl, n-C18:1) => 2 S-Adenosyl-L-homocysteine + Cyclopropane phosphatidylglycerol (dioctadec-11,12-cyclo-anoyl, n-C18:0 cyclo) + 2 H+ | cytosol | 2.1.1.79 | cfa | -
Lysophospholipase L2 (acyltransferase, 2-acyl-glycerophosphoethanolamine, n-C18:1) | 2-Acyl-sn-glycero-3-phosphoethanolamine (n-C18:1) + Phosphatidylglycerol (dioctadec-11-enoyl, n-C18:1) => Acyl phosphatidylglycerol (n-C18:1) + Sn-Glycero-3-phosphoethanolamine | cytosol | - | pldB | -
Lysophospholipase L2 (acyltransferase, 2-acyl-glycerophosphoglycerol, n-C18:1) | 2-Acyl-sn-glycero-3-phosphoglycerol (n-C18:1) + Phosphatidylglycerol (dioctadec-11-enoyl, n-C18:1) => Acyl phosphatidylglycerol (n-C18:1) + Glycerophosphoglycerol | cytosol | - | pldB | -
Phosphatidylserine syntase (n-C18:1) | CDP-1,2-dioctadec-11-enoylglycerol + L-Serine => CMP + H+ + Phosphatidylserine (dioctadec-11-enoyl, n-C18:1) | cytosol | 2.7.8.8 | pssA | -
Phosphatidylserine decarboxylase (n-C18:1) | H+ + Phosphatidylserine (dioctadec-11-enoyl, n-C18:1) => CO2 + Phosphatidylethanolamine (dioctadec-11-enoyl, n-C18:1) | cytosol | 4.1.1.65 | psd | -
Cyclopropane fatty acid synthase (Phosphatidylethanolamine, n-C18:0) | 2 S-Adenosyl-L-methionine + Phosphatidylethanolamine (dioctadec-11-enoyl, n-C18:1) => 2 S-Adenosyl-L-homocysteine + Cyclopropane phosphatidylethanolamine (dioctadec-11,12-cyclo-anoyl, n-C18:0 cyclo) + 2 H+ | cytosol | 2.1.1.79 | cfa | -
Glycerol-3-phosphate acyltransferase (C12:0) | Dodecanoyl-ACP (n-C12:0ACP) + Glycerol 3-phosphate => 1-dodecanoyl-sn-glycerol 3-phosphate + Acyl carrier protein | cytosol | 2.3.1.15 | acpP and plsB | -
Glycerol-3-phosphate acyltransferase (C14:0) | Glycerol 3-phosphate + Myristoyl-ACP (n-C14:0ACP) => 1-tetradecanoyl-sn-glycerol 3-phosphate + Acyl carrier protein | cytosol | 2.3.1.15 | acpP and plsB | -
Glycerol-3-phosphate acyltransferase (C14:1) | Glycerol 3-phosphate + Cis-tetradec-7-enoyl-[acyl-carrier protein] (n-C14:1) => 1-tetradec-7-enoyl-sn-glycerol 3-phosphate + Acyl carrier protein | cytosol | 2.3.1.15 | acpP and plsB | -
Glycerol-3-phosphate acyltransferase (C16:0) | Glycerol 3-phosphate + Palmitoyl-ACP (n-C16:0ACP) => 1-hexadecanoyl-sn-glycerol 3-phosphate + Acyl carrier protein | cytosol | 2.3.1.15 | acpP and plsB | -
Glycerol-3-phosphate acyltransferase (C16:1) | Glycerol 3-phosphate + Cis-hexadec-9-enoyl-[acyl-carrier protein] (n-C16:1) => 1-hexadec-9-enoyl-sn-glycerol 3-phosphate + Acyl carrier protein | cytosol | 2.3.1.15 | acpP and plsB | -
Glycerol-3-phosphate acyltransferase (C18:0) | Glycerol 3-phosphate + Octadecanoyl-ACP (n-C18:0ACP) => 1-octadecanoyl-sn-glycerol 3-phosphate + Acyl carrier protein | cytosol | 2.3.1.15 | acpP and plsB | -
Glycerol-3-phosphate acyltransferase (C18:1) | Glycerol 3-phosphate + Cis-octadec-11-enoyl-[acyl-carrier protein] (n-C18:1) => 1-octadec-11-enoyl-sn-glycerol 3-phosphate + Acyl carrier protein | cytosol | 2.3.1.15 | acpP and plsB | -
Phosphatidylserine syntase (n-C14:0) | CDP-1,2-ditetradecanoylglycerol + L-Serine => CMP + H+ + Phosphatidylserine (ditetradecanoyl, n-C14:0) | cytosol | - | pssA | -
Phosphatidylserine decarboxylase (n-C14:0) | H+ + Phosphatidylserine (ditetradecanoyl, n-C14:0) => CO2 + Phosphatidylethanolamine (ditetradecanoyl, n-C14:0) | cytosol | - | psd | -
Lysophospholipase L2 (acyltransferase, 2-acyl-glycerophosphoglycerol, n-C12:0) | 2-Acyl-sn-glycero-3-phosphoglycerol (n-C12:0) + Phosphatidylglycerol (didodecanoyl, n-C12:0) => Acyl phosphatidylglycerol (n-C12:0) + Glycerophosphoglycerol | cytosol | - | pldB | -
Phosphatidylserine syntase (n-C12:0) | CDP-1,2-didodecanoylglycerol + L-Serine => CMP + H+ + Phosphatidylserine (didodecanoyl, n-C12:0) | cytosol | 2.7.8.8 | pssA | -
Phosphatidylserine decarboxylase (n-C12:0) | H+ + Phosphatidylserine (didodecanoyl, n-C12:0) => CO2 + Phosphatidylethanolamine (didodecanoyl, n-C12:0) | cytosol | 4.1.1.65 | psd | -
Acylphosphatase (C12:0) | Dodecanoly-phosphate (n-C12:0) + H2O => Dodecanoate (n-C12:0) + 2 H+ + Phosphate | cytosol | - | yccX | -
2-acyl-glycerophospho-ethanolamine acyltransferase (n-C12:0) | 2-Acyl-sn-glycero-3-phosphoethanolamine (n-C12:0) + ATP + Dodecanoate (n-C12:0) => AMP + Phosphatidylethanolamine (didodecanoyl, n-C12:0) + Diphosphate | cytosol | - | aas | -
2-acyl-glycerophospho-glycerol acyltransferase (n-C12:0) | 2-Acyl-sn-glycero-3-phosphoglycerol (n-C12:0) + ATP + Dodecanoate (n-C12:0) => AMP + Phosphatidylglycerol (didodecanoyl, n-C12:0) + Diphosphate | cytosol | - | aas | -
Acyl-(acyl carrier protein):phosphate acyltransferase (C14:0) | H+ + Myristoyl-ACP (n-C14:0ACP) + Phosphate => Acyl carrier protein + Tetradecanoyl-phosphate (n-C14:0) | cytosol | - | acpP and plsX | -
Acylphosphatase (C14:0) | H2O + Tetradecanoyl-phosphate (n-C14:0) => 2 H+ + Phosphate + Tetradecanoate (n-C14:0) | cytosol | - | yccX | -
2-acyl-glycerophospho-ethanolamine acyltransferase (n-C14:0) | 2-Acyl-sn-glycero-3-phosphoethanolamine (n-C14:0) + ATP + Tetradecanoate (n-C14:0) => AMP + Phosphatidylethanolamine (ditetradecanoyl, n-C14:0) + Diphosphate | cytosol | - | aas | -
2-acyl-glycerophospho-glycerol acyltransferase (n-C14:0) | 2-Acyl-sn-glycero-3-phosphoglycerol (n-C14:0) + ATP + Tetradecanoate (n-C14:0) => AMP + Phosphatidylglycerol (ditetradecanoyl, n-C14:0) + Diphosphate | cytosol | - | aas | -
Acyl-(acyl carrier protein):phosphate acyltransferase (C14:1) | H+ + Phosphate + Cis-tetradec-7-enoyl-[acyl-carrier protein] (n-C14:1) => Acyl carrier protein + Tetradecanoyl-phosphate (n-C14:1) | cytosol | - | acpP and plsX | -
Acylphosphatase (C14:1) | H2O + Tetradecanoyl-phosphate (n-C14:1) => 2 H+ + Phosphate + Tetradecenoate (n-C14:1) | cytosol | - | yccX | -
2-acyl-glycerophospho-ethanolamine acyltransferase (n-C14:1) | 2-Acyl-sn-glycero-3-phosphoethanolamine (n-C14:1) + ATP + Tetradecenoate (n-C14:1) => AMP + Phosphatidylethanolamine (ditetradec-7-enoyl, n-C14:1) + Diphosphate | cytosol | - | aas | -
2-acyl-glycerophospho-glycerol acyltransferase (n-C14:1) | 2-Acyl-sn-glycero-3-phosphoglycerol (n-C14:1) + ATP + Tetradecenoate (n-C14:1) => AMP + Phosphatidylglycerol (ditetradec-7-enoyl, n-C14:1) + Diphosphate | cytosol | - | aas | -
Acyl-(acyl carrier protein):phosphate acyltransferase (C16:0) | H+ + Palmitoyl-ACP (n-C16:0ACP) + Phosphate => Acyl carrier protein + Hexadecanoyl-phosphate (n-C16:0) | cytosol | - | acpP and plsX | -
Acylphosphatase (C16:0) | H2O + Hexadecanoyl-phosphate (n-C16:0) => 2 H+ + Hexadecanoate (n-C16:0) + Phosphate | cytosol | - | yccX | -
2-acyl-glycerophospho-ethanolamine acyltransferase (n-C16:0) | 2-Acyl-sn-glycero-3-phosphoethanolamine (n-C16:0) + ATP + Hexadecanoate (n-C16:0) => AMP + Phosphatidylethanolamine (dihexadecanoyl, n-C16:0) + Diphosphate | cytosol | 2.3.1.40 | aas | -
2-acyl-glycerophospho-glycerol acyltransferase (n-C16:0) | 2-Acyl-sn-glycero-3-phosphoglycerol (n-C16:0) + ATP + Hexadecanoate (n-C16:0) => AMP + Phosphatidylglycerol (dihexadecanoyl, n-C16:0) + Diphosphate | cytosol | - | aas | -
Acyl-(acyl carrier protein):phosphate acyltransferase (C16:1) | H+ + Cis-hexadec-9-enoyl-[acyl-carrier protein] (n-C16:1) + Phosphate => Acyl carrier protein + Hexadecanoyl-phosphate (n-C16:1) | cytosol | - | acpP and plsX | -
Acylphosphatase (C16:1) | H2O + Hexadecanoyl-phosphate (n-C16:1) => 2 H+ + Hexadecenoate (n-C16:1) + Phosphate | cytosol | - | yccX | -
2-acyl-glycerophospho-ethanolamine acyltransferase (n-C16:1) | 2-Acyl-sn-glycero-3-phosphoethanolamine (n-C16:1) + ATP + Hexadecenoate (n-C16:1) => AMP + Phosphatidylethanolamine (dihexadec-9enoyl, n-C16:1) + Diphosphate | cytosol | - | aas | -
2-acyl-glycerophospho-glycerol acyltransferase (n-C16:1) | 2-Acyl-sn-glycero-3-phosphoglycerol (n-C16:1) + ATP + Hexadecenoate (n-C16:1) => AMP + Phosphatidylglycerol (dihexadec-9-enoyl, n-C16:1) + Diphosphate | cytosol | - | aas | -
Acyl-(acyl carrier protein):phosphate acyltransferase (C18:0) | H+ + Octadecanoyl-ACP (n-C18:0ACP) + Phosphate => Acyl carrier protein + Octadecanoyl-phosphate (n-C18:0) | cytosol | - | acpP and plsX | -
Acylphosphatase (C18:0) | H2O + Octadecanoyl-phosphate (n-C18:0) => 2 H+ + Octadecanoate (n-C18:0) + Phosphate | cytosol | - | yccX | -
2-acyl-glycerophospho-ethanolamine acyltransferase (n-C18:0) | 2-Acyl-sn-glycero-3-phosphoethanolamine (n-C18:0) + ATP + Octadecanoate (n-C18:0) => AMP + Phosphatidylethanolamine (dioctadecanoyl, n-C18:0) + Diphosphate | cytosol | 2.3.1.40 | aas | -
2-acyl-glycerophospho-glycerol acyltransferase (n-C18:0) | 2-Acyl-sn-glycero-3-phosphoglycerol (n-C18:0) + ATP + Octadecanoate (n-C18:0) => AMP + Phosphatidylglycerol (dioctadecanoyl, n-C18:0) + Diphosphate | cytosol | - | aas | -
Acyl-(acyl carrier protein):phosphate acyltransferase (C18:1) | H+ + Cis-octadec-11-enoyl-[acyl-carrier protein] (n-C18:1) + Phosphate => Acyl carrier protein + Octadecanoyl-phosphate (n-C18:1) | cytosol | - | acpP and plsX | -
Acylphosphatase (C18:1) | H2O + Octadecanoyl-phosphate (n-C18:1) => 2 H+ + Octadecenoate (n-C18:1) + Phosphate | cytosol | - | yccX | -
2-acyl-glycerophospho-ethanolamine acyltransferase (n-C18:1) | 2-Acyl-sn-glycero-3-phosphoethanolamine (n-C18:1) + ATP + Octadecenoate (n-C18:1) => AMP + Phosphatidylethanolamine (dioctadec-11-enoyl, n-C18:1) + Diphosphate | cytosol | - | aas | -